Pathway figure: Glycolysis pathway
Paper: Genome-Wide DNA Methylation and Transcription Analysis Reveal the Potential Epigenetic Mechanism of Heat–Light Stress Response in the Green Macro Algae Ulva prolifera. Kifat Jahan, et al. Int J Mol Sci. 2025 Jul;26(13). PMC12249963, F2
Candidate Homo sapiens genes, from OCR of the figure and alias matching: GPI, GALM, PDC, MINPP1, DLD

Caption: (A) Glycolysis pathway. (B) Significantly up-regulated or down-regulated genes at the Glycolysis pathway; H48—High stress group sample at 48 h; C—Control group; H—High stress group. Blue words indicated enzyme; black words indicated gene
